Gpr180 mouse PMID:36726016
Organism: Mus musculus
Type: Gene Ontology causal activity model
Gene products: Gpr180

Activities:
1. activity of Gpr180 [mutant phenotype: PMID 36726016]
   is causally upstream of or within response to dietary excess [mutant phenotype: PMID 36726016]
2. activity of Gpr180 [mutant phenotype: PMID 36726016]
   is causally upstream of or within step 3 (lipid metabolic process) [mutant phenotype: PMID 36726016]
3. lipid metabolic process
   occurs in: liver [PMID 36726016]
4. activity of Gpr180 [mutant phenotype: PMID 36726016]
   is causally upstream of or within TORC1 signaling [mutant phenotype: PMID 36726016]
5. activity of Gpr180 [mutant phenotype: PMID 36726016]
   is causally upstream of or within step 6 (lipid storage) [mutant phenotype: PMID 36726016]
6. lipid storage
   occurs in: liver [PMID 36726016]
7. activity of Gpr180 [mutant phenotype: PMID 36726016]
   is causally upstream of or within step 8 (lipid metabolic process) [mutant phenotype: PMID 36726016]
8. lipid metabolic process
   occurs in: plasma [PMID 36726016]
9. activity of Gpr180 [mutant phenotype: PMID 36726016]
   is causally upstream of or within cholesterol homeostasis [mutant phenotype: PMID 36726016]